Organism: Sodalis glossinidius (strain morsitans)

Member: Bifunctional protein FolD, gene folD (SG0706), UniProt Q2NV44, EC 1.5.1.5, 3.5.4.9
  (6R)-5,10-methylene-5,6,7,8-tetrahydrofolate + NADP(+) = (6R)-5,10-methenyltetrahydrofolate + NADPH [RHEA:22812]
  (6R)-5,10-methenyltetrahydrofolate + H2O = (6R)-10-formyltetrahydrofolate + H(+) [RHEA:23700]
  Function: Catalyzes the oxidation of 5,10-methylenetetrahydrofolate to 5,10-methenyltetrahydrofolate and then the hydrolysis of 5,10-methenyltetrahydrofolate to 10-formyltetrahydrofolate.
  Evidence for the pathway: by sequence model
Member: Serine hydroxymethyltransferase, gene glyA (SG1775), UniProt Q2NS25, EC 2.1.2.1
  (6R)-5,10-methylene-5,6,7,8-tetrahydrofolate + glycine + H2O = (6S)-5,6,7,8-tetrahydrofolate + L-serine [RHEA:15481]
  Cofactors: pyridoxal 5'-phosphate
  Location: Cytoplasm
  Evidence for the pathway: by sequence model

Pathway: tetrahydrofolate interconversion (one-carbon metabolism) in Sodalis glossinidius (strain morsitans).
